(R)-N-(4-(4-methoxyphenyl)thiazol-2-yl)-1-tosylpiperidine-2-carboxamide
organism not stated, Comparative Toxicogenomics Database, MeSH C576869

(R)-N-(4-(4-methoxyphenyl)thiazol-2-yl)-1-tosylpiperidine-2-carboxamide affects the activity of protein:
- KCNQ2, KCNQ4 (PMID 22910039)

(R)-N-(4-(4-methoxyphenyl)thiazol-2-yl)-1-tosylpiperidine-2-carboxamide results in increased activity of protein:
- KCNQ1 (PMID 22910039)
